# valine N-monooxygenase
KEGG ortholog K13401
Symbol: CYP79D1_2
EC: 1.14.14.38

[Reactions catalysed]
L-Valine + 2 Oxygen + 2 [Reduced NADPH---hemoprotein reductase] <=> (E)-2-Methylpropanal oxime + 2 [Oxidized NADPH---hemoprotein reductase] + CO2 + 3 H2O (R08663)
L-Isoleucine + Oxygen + [Reduced NADPH---hemoprotein reductase] <=> N-Hydroxy-L-isoleucine + [Oxidized NADPH---hemoprotein reductase] + H2O (R10027)
N-Hydroxy-L-isoleucine + Oxygen + [Reduced NADPH---hemoprotein reductase] <=> N,N-Dihydroxy-L-isoleucine + [Oxidized NADPH---hemoprotein reductase] + H2O (R10028)
N,N-Dihydroxy-L-isoleucine <=> (E)-2-Methylbutanal oxime + CO2 + H2O (R10029)
L-Valine + Oxygen + [Reduced NADPH---hemoprotein reductase] <=> N-Hydroxy-L-valine + [Oxidized NADPH---hemoprotein reductase] + H2O (R10031)
N-Hydroxy-L-valine + Oxygen + [Reduced NADPH---hemoprotein reductase] <=> N,N-Dihydroxy-L-valine + [Oxidized NADPH---hemoprotein reductase] + H2O (R10032)
N,N-Dihydroxy-L-valine <=> (E)-2-Methylpropanal oxime + CO2 + H2O (R10033)

[Pathways]
Cyanoamino acid metabolism (map00460)
Glucosinolate biosynthesis (map00966)
Metabolic pathways (map01100)
Biosynthesis of secondary metabolites (map01110)
2-Oxocarboxylic acid metabolism (map01210)

[Functional classification]
KEGG Orthology (KO) > Brite Hierarchies > Protein families: metabolism > Cytochrome P450
Enzymes > 1. Oxidoreductases > 1.14  Acting on paired donors, with incorporation or reduction of molecular oxygen > 1.14.14  With reduced flavin or flavoprotein as one donor, and incorporation of one atom of oxygen into the other donor > 1.14.14.38  valine N-monooxygenase
Cytochrome P450 > Cytochrome P450, plant type > CYP79 family

[References]
Jorgensen K et al. Cassava plants with a depleted cyanogenic glucoside content in leaves and tubers. Distribution of cyanogenic glucosides, their site of synthesis and transport, and blockage of the biosynthesis by RNA interference technology. Plant Physiol 139:363-74 (2005) PMID:16126856 [CYP79D2 CYP79D1]
Andersen MD et al. Cytochromes P-450 from cassava (Manihot esculenta Crantz) catalyzing the first steps in the biosynthesis of the cyanogenic glucosides linamarin and lotaustralin. Cloning, functional expression in Pichia pastoris, and substrate specificity of the isolated recombinant enzymes. J Biol Chem 275:1966-75 (2000) PMID:10636899 [CYP79D1 CYP79D2]
